(3R)-3-isocyanylbutanoyl-AMP + holo-[ACP] = (3R)-3-isocyanylbutanoyl-[ACP] + AMP + H(+)
Rhea reaction RHEA:74983

Left side:
- (3R)-3-isocyanylbutanoyl-AMP [(3R)-3-isocyanylbutanoyl-AMP(1−)]: CHEBI:194101; formula C15H18N6O8P, charge -1; SMILES [C-]#[N+][C@H](C)CC(=O)OP(=O)([O-])OC[C@H]1O[C@@H](n2cnc3c(N)ncnc32)[C@H](O)[C@@H]1O
- holo-[ACP]: GENERIC:9685; reactive part O-(pantetheine-4'-phosphoryl)-L-serine residue (CHEBI:64479)
Right side:
- (3R)-3-isocyanylbutanoyl-[ACP]: GENERIC:18456; reactive part O-[S-((3R)-3-isocyanoylbutenoyl)pantetheine-4'-phosphoryl]-L-serine residue (CHEBI:194102)
- AMP [adenosine 5'-monophosphate(2−)]: CHEBI:456215; formula C10H12N5O7P, charge -2; SMILES Nc1ncnc2c1ncn2[C@@H]1O[C@H](COP(=O)([O-])[O-])[C@@H](O)[C@H]1O
- H(+) [hydron]: CHEBI:15378; formula H, charge 1; SMILES [H+]
Reaction SMILES (left to right): [C-]#[N+][C@H](C)CC(=O)OP(=O)([O-])OC[C@H]1O[C@@H](N2C=NC3=C2N=CN=C3N)[C@H](O)[C@@H]1O.*N[C@@H](COP(=O)([O-])OCC(C)(C)[C@@H](O)C(=O)NCCC(=O)NCCS)C(*)=O>>*N[C@@H](COP(=O)([O-])OCC(C)(C)[C@@H](O)C(=O)NCCC(=O)NCCSC(=O)C[C@@H](C)[N+]#[C-])C(*)=O.NC1=NC=NC2=C1N=CN2[C@@H]1O[C@H](COP(=O)([O-])[O-])[C@@H](O)[C@H]1O.[H+]
Status: approved, chemically balanced.
Cross-references: MetaCyc RXN-22670
Comment: RHEA:74983 part of RHEA:74959
Specific form of: a (3R)-3-isocyanyl-fatty acyl-AMP + holo-[ACP] = a (3R)-3-isocyanyl-fatty acyl-[ACP] + AMP + H(+) (RHEA:74975)

Enzymes curated in Swiss-Prot (1 proteins, 1 organisms):
- Streptomyces coeruleorubidus: scoC, Fatty acid--[acyl-carrier-protein] ligase ScoC (P0DX14; physiological direction left-to-right; curator inference; PMID:29906336)

Literature: PMID:29906336
